Pathway: methylglyoxal degradation
Organism: Shigella boydii serotype 18 (strain CDC 3083-94 / BS512)

Class: Secondary metabolite metabolism

Sub-pathway: (R)-lactate from methylglyoxal
Step 2 of 2: Hydroxyacylglutathione hydrolase, gene gloB (SbBS512_E0208), UniProt B2U350, EC 3.1.2.6
  an S-(2-hydroxyacyl)glutathione + H2O = a 2-hydroxy carboxylate + glutathione + H(+) [RHEA:21864]
  Cofactors: Zn(2+)
  Evidence for the pathway: by sequence model
